Reaction: H(+) + (24R)-24,25-Dihydroxyvitamin D2/(24R)-24,25-dihydroxyergocalciferol + O2 + NADPH = NADP(+) + (24R)-1alpha,24,25-Trihydroxyvitamin D2 + H2O
Mass and charge balanced.
Compounds:
- H(+) (MNXM1; mnx:PROTON), H, charge 1, SMILES [H+]
- (24R)-24,25-Dihydroxyvitamin D2/(24R)-24,25-dihydroxyergocalciferol (MNXM30723; chebi:231225), C28H44O3, charge 0, SMILES C=C1CC[C@H](O)C/C1=C/C=C1\CCC[C@]2(C)[C@@H]([C@H](C)/C=C/[C@@](C)(O)C(C)(C)O)CC[C@@H]12
- O2 (MNXM735438; chebi:15379), O2, charge 0, SMILES O=O
- NADPH (MNXM738702; chebi:57783), C21H26N7O17P3, charge -4, SMILES NC(=O)C1=CN([C@@H]2O[C@H](COP(=O)([O-])OP(=O)([O-])OC[C@H]3O[C@@H](N4C=NC5=C4N=CN=C5N)[C@H](OP(=O)([O-])[O-])[C@@H]3O)[C@@H](O)[C@H]2O)C=CC1
- NADP(+) (MNXM5; chebi:58349), C21H25N7O17P3, charge -3, SMILES NC(=O)C1=CC=C[N+]([C@@H]2O[C@H](COP(=O)([O-])OP(=O)([O-])OC[C@H]3O[C@@H](N4C=NC5=C4N=CN=C5N)[C@H](OP(=O)([O-])[O-])[C@@H]3O)[C@@H](O)[C@H]2O)=C1
- (24R)-1alpha,24,25-Trihydroxyvitamin D2 (MNXM9596; chebi:166748), C28H44O4, charge 0, SMILES C=C1/C(=C\C=C2/CCC[C@]3(C)[C@@H]([C@H](C)/C=C/[C@@](C)(O)C(C)(C)O)CC[C@@H]23)C[C@@H](O)C[C@@H]1O
- H2O (WATER; mnx:WATER), H2O, charge 0, SMILES [H]O[H]

The same reaction in each source database:
- BiGG: H2O H2O + Nicotinamide adenine dinucleotide phosphate + 1-alpha,24R,25-Trihydroxyvitamin D2 = H+ + Nicotinamide adenine dinucleotide phosphate - reduced + O2 O2 + 24R,25-Dihyoxyvitamin D2
- VMH: O2 + 24R,25-Dihyoxyvitamin D2 + h + Nicotinamide adenine dinucleotide phosphate - reduced => Water + 1-alpha,24R,25-Trihydroxyvitamin D2 + Nicotinamide adenine dinucleotide phosphate

Names: 1-alpha-Vitamin D-24,25-hydroxylase (D2)

Source identifiers: BiGG 1a_24_25VITD2Hm, VMH 1a_24_25VITD2Hm
MetaNetX MNXR94714
